Resveratrol (part 8 of 38)
Homo sapiens, Comparative Toxicogenomics Database, MeSH D000077185

- [Plant Extracts co-treated with Resveratrol] results in decreased expression of CHRDL2 mRNA (PMID 23557933)
- [Plant Extracts co-treated with Resveratrol] results in decreased expression of CHRM4 mRNA (PMID 23557933)
- [Plant Extracts co-treated with Resveratrol] results in decreased expression of CHRNA3 mRNA (PMID 23557933)
- [Plant Extracts co-treated with Resveratrol] results in decreased expression of CHRNA4 mRNA (PMID 23557933)
- [Plant Extracts co-treated with Resveratrol] results in decreased expression of CHRNA7 mRNA (PMID 23557933)
- [Plant Extracts co-treated with Resveratrol] results in decreased expression of CHRNB1 mRNA (PMID 23557933)
- [Plant Extracts co-treated with Resveratrol] results in decreased expression of CHRNB3 mRNA (PMID 23557933)
- [Plant Extracts co-treated with Resveratrol] results in decreased expression of CHRND mRNA (PMID 23557933)
- [Plant Extracts co-treated with Resveratrol] results in decreased expression of CHRNG mRNA (PMID 23557933)
- [Plant Extracts co-treated with Resveratrol] results in decreased expression of CHST14 mRNA (PMID 23557933)
- [Plant Extracts co-treated with Resveratrol] results in decreased expression of CHST4 mRNA (PMID 23557933)
- [Plant Extracts co-treated with Resveratrol] results in decreased expression of CHST6 mRNA (PMID 23557933)
- [Plant Extracts co-treated with Resveratrol] results in decreased expression of CHTF18 mRNA (PMID 23557933)
- [Plant Extracts co-treated with Resveratrol] results in increased expression of CHTOP mRNA (PMID 23557933)
- [Benzo(a)pyrene co-treated with Resveratrol] results in decreased expression of CHUK mRNA (PMID 24289642)
- [Plant Extracts co-treated with Resveratrol] results in increased expression of CHUK mRNA (PMID 23557933)
- Resveratrol inhibits the reaction [Niacinamide results in increased activity of CHUK protein] (PMID 24962570)
- Resveratrol inhibits the reaction [TNF protein results in increased activity of CHUK protein] (PMID 15489888)
- [Plant Extracts co-treated with Resveratrol] results in decreased expression of CIBAR2 mRNA (PMID 23557933)
- [Plant Extracts co-treated with Resveratrol] results in decreased expression of CIC mRNA (PMID 23557933)
- [Plant Extracts co-treated with Resveratrol] results in decreased expression of CILP mRNA (PMID 23557933)
- [Plant Extracts co-treated with Resveratrol] results in decreased expression of CILP2 mRNA (PMID 23557933)
- [Plant Extracts co-treated with Resveratrol] results in decreased expression of CIMAP1C mRNA (PMID 23557933)
- [Plant Extracts co-treated with Resveratrol] results in decreased expression of CIMAP1D mRNA (PMID 23557933)
- [Plant Extracts co-treated with Resveratrol] results in decreased expression of CIMIP2A mRNA (PMID 23557933)
- [Coumestrol co-treated with Resveratrol] results in increased expression of CIP2A mRNA (PMID 19167446)
- [Plant Extracts co-treated with Resveratrol] results in increased expression of CIP2A mRNA (PMID 23557933)
- [Plant Extracts co-treated with Resveratrol] results in increased expression of CIPC mRNA (PMID 23557933)
- [Plant Extracts co-treated with Resveratrol] results in increased expression of CIR mRNA (PMID 23557933)
- [Coumestrol co-treated with Resveratrol] results in increased expression of CIT mRNA (PMID 19167446)
- [Plant Extracts co-treated with Resveratrol] results in decreased expression of CITED1 mRNA (PMID 23557933)
- [Coumestrol co-treated with Resveratrol] results in increased expression of CKAP2 mRNA (PMID 19167446)
- [Plant Extracts co-treated with Resveratrol] results in increased expression of CKAP2 mRNA (PMID 23557933)
- [Coumestrol co-treated with Resveratrol] results in increased expression of CKAP2L mRNA (PMID 19167446)
- [Plant Extracts co-treated with Resveratrol] results in increased expression of CKAP5 mRNA (PMID 23557933)
- [Plant Extracts co-treated with Resveratrol] results in decreased expression of CKMT1A mRNA (PMID 23557933)
- [Plant Extracts co-treated with Resveratrol] results in decreased expression of CKMT2 mRNA (PMID 23557933)
- [Coumestrol co-treated with Resveratrol] results in increased expression of CKS1B mRNA (PMID 19167446)
- [Plant Extracts co-treated with Resveratrol] results in decreased expression of CKS1B mRNA (PMID 23557933)
- [Coumestrol co-treated with Resveratrol] results in increased expression of CKS2 mRNA (PMID 19167446)
- [Plant Extracts co-treated with Resveratrol] results in increased expression of CLASP2 mRNA (PMID 23557933)
- [Plant Extracts co-treated with Resveratrol] results in decreased expression of CLCA3P mRNA (PMID 23557933)
- [Plant Extracts co-treated with Resveratrol] results in increased expression of CLCC1 mRNA (PMID 23557933)
- [Plant Extracts co-treated with Resveratrol] results in decreased expression of CLCF1 mRNA (PMID 23557933)
- [Plant Extracts co-treated with Resveratrol] results in increased expression of CLCN5 mRNA (PMID 23557933)
- [Plant Extracts co-treated with Resveratrol] results in decreased expression of CLCNKB mRNA (PMID 23557933)
- [Coumestrol co-treated with Resveratrol] results in decreased expression of CLDN1 mRNA (PMID 19167446)
- [Plant Extracts co-treated with Resveratrol] results in decreased expression of CLDN11 mRNA (PMID 23557933)
- [Plant Extracts co-treated with Resveratrol] results in decreased expression of CLDN15 mRNA (PMID 23557933)
- [Plant Extracts co-treated with Resveratrol] results in decreased expression of CLDN19 mRNA (PMID 23557933)
- Resveratrol inhibits the reaction [Fluorouracil results in decreased expression of CLDN2 protein] (PMID 26310874)
- [Plant Extracts co-treated with Resveratrol] results in decreased expression of CLDN23 mRNA (PMID 23557933)
- [Plant Extracts co-treated with Resveratrol] results in increased expression of CLDND1 mRNA (PMID 23557933)
- [Plant Extracts co-treated with Resveratrol] results in decreased expression of CLEC11A mRNA (PMID 23557933)
- [Plant Extracts co-treated with Resveratrol] results in decreased expression of CLEC3B mRNA (PMID 23557933)
- Resveratrol inhibits the reaction [FSL-1 lipoprotein, synthetic results in increased expression of CLEC7A mRNA] (PMID 17938187)
- [Plant Extracts co-treated with Resveratrol] results in decreased expression of CLIP3 mRNA (PMID 23557933)
- [Plant Extracts co-treated with Resveratrol] results in increased expression of CLIP4 mRNA (PMID 23557933)
- [Plant Extracts co-treated with Resveratrol] results in increased expression of CLK2 mRNA (PMID 23557933)
- [Plant Extracts co-treated with Resveratrol] results in increased expression of CLK4 mRNA (PMID 23557933)
- [Plant Extracts co-treated with Resveratrol] results in decreased expression of CLPSL2 mRNA (PMID 23557933)
- [Plant Extracts co-treated with Resveratrol] results in increased expression of CLPX mRNA (PMID 23557933)
- [Plant Extracts co-treated with Resveratrol] results in decreased expression of CLRN1 mRNA (PMID 23557933)
- [Plant Extracts co-treated with Resveratrol] results in decreased expression of CLRN3 mRNA (PMID 23557933)
- [Plant Extracts co-treated with Resveratrol] results in increased expression of CLTC mRNA (PMID 23557933)
- MIR137 mRNA affects the reaction [Resveratrol results in increased expression of CLU mRNA] (PMID 25505154)
- [Plant Extracts co-treated with Resveratrol] results in decreased expression of CLUL1 mRNA (PMID 23557933)
- [Lipopolysaccharides co-treated with Resveratrol] results in increased expression of CLYBL mRNA (PMID 26667767)
- [Lipopolysaccharides co-treated with Resveratrol] results in increased expression of CMBL mRNA (PMID 26667767)
- [Coumestrol co-treated with Resveratrol] results in increased expression of CMC2 mRNA (PMID 19167446)
- [Coumestrol co-treated with Resveratrol] results in increased expression of CMSS1 mRNA (PMID 19167446)
- [Plant Extracts co-treated with Resveratrol] results in increased expression of CMTR1 mRNA (PMID 23557933)
- [Plant Extracts co-treated with Resveratrol] results in decreased expression of CNBD2 mRNA (PMID 23557933)
- [Plant Extracts co-treated with Resveratrol] results in decreased expression of CNDP1 mRNA (PMID 23557933)
- [Plant Extracts co-treated with Resveratrol] results in increased expression of CNDP2 mRNA (PMID 23557933)
- [Plant Extracts co-treated with Resveratrol] results in decreased expression of CNFN mRNA (PMID 23557933)
- [Plant Extracts co-treated with Resveratrol] results in decreased expression of CNIH2 mRNA (PMID 23557933)
- [Plant Extracts co-treated with Resveratrol] results in decreased expression of CNIH3 mRNA (PMID 23557933)
- [Plant Extracts co-treated with Resveratrol] results in decreased expression of CNN1 mRNA (PMID 23557933)
- [Plant Extracts co-treated with Resveratrol] results in increased expression of CNOT10 mRNA (PMID 23557933)
- [Plant Extracts co-treated with Resveratrol] results in increased expression of CNOT6 mRNA (PMID 23557933)
- [Plant Extracts co-treated with Resveratrol] results in increased expression of CNST mRNA (PMID 23557933)
- [Plant Extracts co-treated with Resveratrol] results in decreased expression of CNTD1 mRNA (PMID 23557933)
- [Plant Extracts co-treated with Resveratrol] results in increased expression of CNTLN mRNA (PMID 23557933)
- [Plant Extracts co-treated with Resveratrol] results in decreased expression of CNTN1 mRNA (PMID 23557933)
- [Plant Extracts co-treated with Resveratrol] results in decreased expression of CNTN5 mRNA (PMID 23557933)
- [Plant Extracts co-treated with Resveratrol] results in increased expression of CNTRL mRNA (PMID 23557933)
- [Plant Extracts co-treated with Resveratrol] results in increased expression of COA6 mRNA (PMID 23557933)
- [Plant Extracts co-treated with Resveratrol] results in increased expression of COA7 mRNA (PMID 23557933)
- [Plant Extracts co-treated with Resveratrol] results in decreased expression of COBL mRNA (PMID 23557933)
- [Plant Extracts co-treated with Resveratrol] results in increased expression of COG2 mRNA (PMID 23557933)
- [Plant Extracts co-treated with Resveratrol] results in increased expression of COG3 mRNA (PMID 23557933)
- [Plant Extracts co-treated with Resveratrol] results in increased expression of COG4 mRNA (PMID 23557933)
- [Plant Extracts co-treated with Resveratrol] results in increased expression of COG6 mRNA (PMID 23557933)
- [Plant Extracts co-treated with Resveratrol] results in increased expression of COG7 mRNA (PMID 23557933)
- [Plant Extracts co-treated with Resveratrol] results in decreased expression of COL10A1 mRNA (PMID 23557933)
- [Lipopolysaccharides co-treated with Resveratrol] results in decreased expression of COL12A1 mRNA (PMID 26667767)
- [Plant Extracts co-treated with Resveratrol] results in decreased expression of COL12A1 mRNA (PMID 23557933)
- [Plant Extracts co-treated with Resveratrol] results in decreased expression of COL15A1 mRNA (PMID 23557933)
- [Plant Extracts co-treated with Resveratrol] results in decreased expression of COL17A1 mRNA (PMID 23557933)
- [Plant Extracts co-treated with Resveratrol] results in decreased expression of COL18A1 mRNA (PMID 23557933)
- Niacinamide inhibits the reaction [Resveratrol inhibits the reaction [TGFB2 protein results in increased expression of COL1A1 mRNA]] (PMID 25707573)
- [Plant Extracts co-treated with Resveratrol] results in decreased expression of COL1A1 mRNA (PMID 23557933)
- Resveratrol inhibits the reaction [COL1A1 protein promotes the reaction [PTPN11 protein binds to SYK protein]] (PMID 26482867)
- Resveratrol inhibits the reaction [COL1A1 protein promotes the reaction [PTPN11 protein binds to VAV1 protein]] (PMID 26482867)
- Resveratrol inhibits the reaction [COL1A1 protein results in increased oxidation of and results in decreased activity of PTPN11 protein] (PMID 26482867)
- Resveratrol inhibits the reaction [COL1A1 protein results in increased phosphorylation of NCF1 protein] (PMID 26482867)
- Resveratrol inhibits the reaction [COL1A1 protein results in increased phosphorylation of PLCG2 protein] (PMID 26482867)
- Resveratrol inhibits the reaction [COL1A1 protein results in increased phosphorylation of SYK protein] (PMID 26482867)
- Resveratrol inhibits the reaction [COL1A1 protein results in increased phosphorylation of VAV1 protein] (PMID 26482867)
- Resveratrol inhibits the reaction [TGFB1 protein results in increased expression of COL1A1 mRNA] (PMID 27345520)
- Resveratrol inhibits the reaction [TGFB2 protein results in increased expression of COL1A1 mRNA] (PMID 25707573)
- Niacinamide inhibits the reaction [Resveratrol inhibits the reaction [TGFB2 protein results in increased expression of COL1A2 mRNA]] (PMID 25707573)
- [Plant Extracts co-treated with Resveratrol] results in decreased expression of COL1A2 mRNA (PMID 23557933)
- Resveratrol inhibits the reaction [TGFB2 protein promotes the reaction [EP300 protein binds to COL1A2 promoter]] (PMID 25707573)
- Resveratrol inhibits the reaction [TGFB2 protein results in increased expression of COL1A2 mRNA] (PMID 25707573)
- [Coumestrol co-treated with Resveratrol] results in increased expression of COL21A1 mRNA (PMID 19167446)
- [Plant Extracts co-treated with Resveratrol] results in decreased expression of COL26A1 mRNA (PMID 23557933)
- [Plant Extracts co-treated with Resveratrol] results in decreased expression of COL27A1 mRNA (PMID 23557933)
- [Plant Extracts co-treated with Resveratrol] results in decreased expression of COL2A1 mRNA (PMID 23557933)
- [Resveratrol co-treated with Curcumin] results in increased expression of COL2A1 protein (PMID 19889203)
- Resveratrol inhibits the reaction [IL1B protein inhibits the reaction [[TGFB3 protein co-treated with Ascorbic Acid co-treated with Dexamethasone] results in increased expression of COL2A1 mRNA]] (PMID 26526931)
- Resveratrol inhibits the reaction [IL1B protein results in decreased expression of COL2A1 protein] (PMID 17404069)
- [Plant Extracts co-treated with Resveratrol] results in decreased expression of COL4A4 mRNA (PMID 23557933)
- [Plant Extracts co-treated with Resveratrol] results in decreased expression of COL4A6 mRNA (PMID 23557933)
- [Plant Extracts co-treated with Resveratrol] results in decreased expression of COL5A3 mRNA (PMID 23557933)
- [Plant Extracts co-treated with Resveratrol] results in decreased expression of COL6A6 mRNA (PMID 23557933)
- [Plant Extracts co-treated with Resveratrol] results in decreased expression of COL7A1 mRNA (PMID 23557933)
- [Plant Extracts co-treated with Resveratrol] results in decreased expression of COL8A1 mRNA (PMID 23557933)
- [Plant Extracts co-treated with Resveratrol] results in decreased expression of COL9A3 mRNA (PMID 23557933)
- [Plant Extracts co-treated with Resveratrol] results in decreased expression of COLEC11 mRNA (PMID 23557933)
- [Plant Extracts co-treated with Resveratrol] results in increased expression of COMMD10 mRNA (PMID 23557933)
- [Plant Extracts co-treated with Resveratrol] results in increased expression of COMMD3 mRNA (PMID 23557933)
- [Coumestrol co-treated with Resveratrol] results in decreased expression of COMT mRNA (PMID 19167446)
- [Plant Extracts co-treated with Resveratrol] results in increased expression of COPB1 mRNA (PMID 23557933)
- [Plant Extracts co-treated with Resveratrol] results in increased expression of COPB2 mRNA (PMID 23557933)
- [Plant Extracts co-treated with Resveratrol] results in decreased expression of COPE mRNA (PMID 23557933)
- [Plant Extracts co-treated with Resveratrol] results in increased expression of COPS2 mRNA (PMID 23557933)
- [Plant Extracts co-treated with Resveratrol] results in increased expression of COPS5 mRNA (PMID 23557933)
- [Coumestrol co-treated with Resveratrol] results in increased expression of COQ2 mRNA (PMID 19167446)
- [Plant Extracts co-treated with Resveratrol] results in increased expression of COQ2 mRNA (PMID 23557933)
- [Plant Extracts co-treated with Resveratrol] results in increased expression of COQ7 mRNA (PMID 23557933)
- [Plant Extracts co-treated with Resveratrol] results in increased expression of COQ8A mRNA (PMID 23557933)
- [Plant Extracts co-treated with Resveratrol] results in increased expression of CORO1A mRNA (PMID 23557933)
- [Coumestrol co-treated with Resveratrol] results in decreased expression of CORO1B mRNA (PMID 19167446)
- [Coumestrol co-treated with Resveratrol] results in decreased expression of CORO2A mRNA (PMID 19167446)
- PRKN gene mutant form affects the reaction [Resveratrol results in increased expression of COX1 mRNA] (PMID 24582596)
- [Plant Extracts co-treated with Resveratrol] results in increased expression of COX15 mRNA (PMID 23557933)
- [Plant Extracts co-treated with Resveratrol] results in increased expression of COX19 mRNA (PMID 23557933)
- 1H-(1,2,4)oxadiazolo(4,3-a)quinoxalin-1-one inhibits the reaction [Resveratrol results in increased expression of COX4I1 protein] (PMID 24041027)
- HMOX1 mutant form inhibits the reaction [Resveratrol results in increased expression of COX4I1 protein] (PMID 24041027)
- lipopolysaccharide, E coli O55-B5 promotes the reaction [Resveratrol results in increased expression of COX4I1 protein] (PMID 24041027)
- Resveratrol promotes the reaction [lipopolysaccharide, E coli O55-B5 results in increased expression of COX4I1 protein] (PMID 24041027)
- tin protoporphyrin IX inhibits the reaction [lipopolysaccharide, E coli O55-B5 promotes the reaction [Resveratrol results in increased expression of COX4I1 protein]] (PMID 24041027)
- tin protoporphyrin IX inhibits the reaction [Resveratrol promotes the reaction [lipopolysaccharide, E coli O55-B5 results in increased expression of COX4I1 protein]] (PMID 24041027)
- tin protoporphyrin IX inhibits the reaction [Resveratrol results in increased expression of COX4I1 protein] (PMID 24041027)
- [Plant Extracts co-treated with Resveratrol] results in increased expression of COX6C mRNA (PMID 23557933)
- [Plant Extracts co-treated with Resveratrol] results in increased expression of COX7B mRNA (PMID 23557933)
- [Plant Extracts co-treated with Resveratrol] results in increased expression of COX7C mRNA (PMID 23557933)
- [Plant Extracts co-treated with Resveratrol] results in decreased expression of COX8C mRNA (PMID 23557933)
- [Plant Extracts co-treated with Resveratrol] results in decreased expression of COXFA4L2 mRNA (PMID 23557933)
- [Plant Extracts co-treated with Resveratrol] results in decreased expression of CPA5 mRNA (PMID 23557933)
- [Plant Extracts co-treated with Resveratrol] results in increased expression of CPD mRNA (PMID 23557933)
- [Coumestrol co-treated with Resveratrol] results in decreased expression of CPEB2 mRNA (PMID 19167446)
- [Plant Extracts co-treated with Resveratrol] results in decreased expression of CPLX1 mRNA (PMID 23557933)
- [Plant Extracts co-treated with Resveratrol] results in decreased expression of CPLX2 mRNA (PMID 23557933)
- [Plant Extracts co-treated with Resveratrol] results in decreased expression of CPLX3 mRNA (PMID 23557933)
- [Plant Extracts co-treated with Resveratrol] results in decreased expression of CPN1 mRNA (PMID 23557933)
- [Plant Extracts co-treated with Resveratrol] results in decreased expression of CPNE5 mRNA (PMID 23557933)
- [Plant Extracts co-treated with Resveratrol] results in decreased expression of CPNE7 mRNA (PMID 23557933)
- [Plant Extracts co-treated with Resveratrol] results in increased expression of CPNE8 mRNA (PMID 23557933)
- [Plant Extracts co-treated with Resveratrol] results in decreased expression of CPO mRNA (PMID 23557933)
- [Plant Extracts co-treated with Resveratrol] results in increased expression of CPPED1 mRNA (PMID 23557933)
- [Plant Extracts co-treated with Resveratrol] results in decreased expression of CPS1-IT1 mRNA (PMID 23557933)
- [Plant Extracts co-treated with Resveratrol] results in decreased expression of CPSF7 mRNA (PMID 23557933)
- Resveratrol promotes the reaction [Triiodothyronine results in increased expression of CPT1A mRNA] (PMID 23209300)
- [Plant Extracts co-treated with Resveratrol] results in decreased expression of CPT1C mRNA (PMID 23557933)
- [Plant Extracts co-treated with Resveratrol] results in decreased expression of CPTP mRNA (PMID 23557933)
- [Plant Extracts co-treated with Resveratrol] results in decreased expression of CRACR2B mRNA (PMID 23557933)
- [Plant Extracts co-treated with Resveratrol] results in decreased expression of CRB2 mRNA (PMID 23557933)
- [Plant Extracts co-treated with Resveratrol] results in increased expression of CRCP mRNA (PMID 23557933)
- Resveratrol inhibits the reaction [CREB1 protein binds to MMP2 promoter] (PMID 25605016)
- Resveratrol results in increased phosphorylation of and results in increased activity of CREB1 protein (PMID 20080969)
- [Plant Extracts co-treated with Resveratrol] results in decreased expression of CREB3L3 mRNA (PMID 23557933)
- [Coumestrol co-treated with Resveratrol] results in decreased expression of CREB3L4 mRNA (PMID 19167446)
- CREBBP mutant form inhibits the reaction [Resveratrol inhibits the reaction [TNF protein results in increased expression of IL6 mRNA]] (PMID 24771768)
- Fulvestrant inhibits the reaction [[TNF protein co-treated with Resveratrol] promotes the reaction [CREBBP protein binds to IL6 promoter]] (PMID 24771768)
- Resveratrol promotes the reaction [PML protein binds to CREBBP protein] (PMID 19631782)
- Resveratrol promotes the reaction [TNF protein promotes the reaction [CREBBP protein binds to IL6 promoter]] (PMID 24771768)
- Resveratrol promotes the reaction [TP53 protein binds to PML protein binds to CREBBP protein] (PMID 19631782)
- [Plant Extracts co-treated with Resveratrol] results in decreased expression of CRHR1 mRNA (PMID 23557933)
- [Plant Extracts co-treated with Resveratrol] results in decreased expression of CRHR2 mRNA (PMID 23557933)
- [Lipopolysaccharides co-treated with Resveratrol] results in decreased expression of CRIM1 mRNA (PMID 26667767)
- [Coumestrol co-treated with Resveratrol] results in decreased expression of CRIP2 mRNA (PMID 19167446)
- [Plant Extracts co-treated with Resveratrol] results in decreased expression of CRLF1 mRNA (PMID 23557933)
- [Plant Extracts co-treated with Resveratrol] results in increased expression of CRNKL1 mRNA (PMID 23557933)
- [Plant Extracts co-treated with Resveratrol] results in decreased expression of CRNN mRNA (PMID 23557933)
- [Plant Extracts co-treated with Resveratrol] results in increased expression of CROT mRNA (PMID 23557933)
- Resveratrol analog inhibits the reaction [[IL1B protein co-treated with IL6 protein] results in increased expression of and results in increased secretion of CRP protein] (PMID 17388968)
- Resveratrol analog inhibits the reaction [[IL1B protein co-treated with IL6 protein] results in increased expression of CRP mRNA] (PMID 17388968)
- [Resveratrol co-treated with pterostilbene co-treated with Quercetin co-treated with tocotrienol, delta co-treated with Niacin] results in decreased expression of CRP protein (PMID 24319627)
- Resveratrol inhibits the reaction [[IL1B protein co-treated with IL6 protein] results in increased expression of and results in increased secretion of CRP protein] (PMID 17388968)
- Resveratrol inhibits the reaction [[IL1B protein co-treated with IL6 protein] results in increased expression of CRP mRNA] (PMID 17388968)
- Resveratrol inhibits the reaction [[nickel chloride results in increased abundance of Nickel] which results in increased expression of CRP mRNA] (PMID 31943712)
- [Plant Extracts co-treated with Resveratrol] results in decreased expression of CRTAC1 mRNA (PMID 23557933)
- [Plant Extracts co-treated with Resveratrol] results in decreased expression of CRTC2 mRNA (PMID 23557933)
- [Plant Extracts co-treated with Resveratrol] results in decreased expression of CRTC3 mRNA (PMID 23557933)
- [Plant Extracts co-treated with Resveratrol] results in decreased expression of CRX mRNA (PMID 23557933)
- [Plant Extracts co-treated with Resveratrol] results in increased expression of CRX mRNA (PMID 23557933)
- [Plant Extracts co-treated with Resveratrol] results in increased expression of CRY1 mRNA (PMID 23557933)
- [Plant Extracts co-treated with Resveratrol] results in decreased expression of CRYAA mRNA (PMID 23557933)
- [Plant Extracts co-treated with Resveratrol] results in decreased expression of CRYBA2 mRNA (PMID 23557933)
- [Plant Extracts co-treated with Resveratrol] results in decreased expression of CRYBB2 mRNA (PMID 23557933)
- [Plant Extracts co-treated with Resveratrol] results in increased expression of CRYBG1 mRNA (PMID 23557933)
- [Plant Extracts co-treated with Resveratrol] results in increased expression of CRYBG3 mRNA (PMID 23557933)
- [Plant Extracts co-treated with Resveratrol] results in decreased expression of CRYGA mRNA (PMID 23557933)
- [Plant Extracts co-treated with Resveratrol] results in decreased expression of CRYGC mRNA (PMID 23557933)
- [Plant Extracts co-treated with Resveratrol] results in decreased expression of CRYGN mRNA (PMID 23557933)
- Resveratrol inhibits the reaction [GBA1 protein mutant form results in decreased expression of CS protein] (PMID 26027833)
- [Plant Extracts co-treated with Resveratrol] results in decreased expression of CSAG1 mRNA (PMID 23557933)
- [Plant Extracts co-treated with Resveratrol] results in decreased expression of CSAG2 mRNA (PMID 23557933)
- [Plant Extracts co-treated with Resveratrol] results in decreased expression of CSDC2 mRNA (PMID 23557933)
- [Plant Extracts co-treated with Resveratrol] results in increased expression of CSDE1 mRNA (PMID 23557933)
- [Coumestrol co-treated with Resveratrol] results in increased expression of CSE1L mRNA (PMID 19167446)
- [Resveratrol co-treated with CSF1 protein co-treated with TNFSF11 protein] results in increased expression of CSF1R mRNA (PMID 16267019)
- Resveratrol inhibits the reaction [[CSF1 protein co-treated with TNFSF11 protein] results in decreased expression of ITGAL mRNA] (PMID 16267019)
- Resveratrol inhibits the reaction [[CSF1 protein co-treated with TNFSF11 protein] results in increased expression of CTSK mRNA] (PMID 16267019)
- Resveratrol inhibits the reaction [[CSF1 protein co-treated with TNFSF11 protein] results in increased expression of NFATC1 mRNA] (PMID 16267019)
- Resveratrol inhibits the reaction [[CSF1 protein co-treated with TNFSF11 protein] results in increased expression of TNFRSF11A mRNA] (PMID 16267019)
- Resveratrol inhibits the reaction [[CSF1 protein co-treated with TNFSF11 protein] results in increased expression of TNFRSF11A protein] (PMID 16267019)
- Resveratrol inhibits the reaction [[CSF1 protein co-treated with TNFSF11 protein] results in increased localization of RELA protein] (PMID 16267019)
- Resveratrol inhibits the reaction [7-ketocholesterol results in increased expression of CSF2 protein] (PMID 24895526)
- Resveratrol inhibits the reaction [IL1B protein results in increased secretion of CSF2 protein] (PMID 15180920)
- Resveratrol inhibits the reaction [Lipopolysaccharides results in increased expression of CSF2 protein] (PMID 24707119)
- Resveratrol inhibits the reaction [lipoteichoic acid results in increased secretion of CSF2 protein] (PMID 23981542)
- Resveratrol inhibits the reaction [TNF protein results in increased secretion of CSF2 protein] (PMID 20801891)
- Resveratrol inhibits the reaction [7-ketocholesterol results in increased expression of CSF3 protein] (PMID 24895526)
- Resveratrol inhibits the reaction [Lipopolysaccharides results in increased expression of CSF3 protein] (PMID 24707119)
- [Plant Extracts co-treated with Resveratrol] results in increased expression of CSGALNACT1 mRNA (PMID 23557933)
- [Plant Extracts co-treated with Resveratrol] results in decreased expression of CSH2 mRNA (PMID 23557933)
- [Plant Extracts co-treated with Resveratrol] results in decreased expression of CSHL1 mRNA (PMID 23557933)
- [Plant Extracts co-treated with Resveratrol] results in increased expression of CSNK1A1 mRNA (PMID 23557933)
- [Plant Extracts co-treated with Resveratrol] results in decreased expression of CSNK1A1P1 mRNA (PMID 23557933)
- [Coumestrol co-treated with Resveratrol] results in increased expression of CSNK1G1 mRNA (PMID 19167446)
- [Plant Extracts co-treated with Resveratrol] results in increased expression of CSNK1G2 mRNA (PMID 23557933)
- [Plant Extracts co-treated with Resveratrol] results in decreased expression of CSNK1G2-AS1 mRNA (PMID 23557933)
- [Plant Extracts co-treated with Resveratrol] results in increased expression of CSNK1G3 mRNA (PMID 23557933)
- [Plant Extracts co-treated with Resveratrol] results in decreased expression of CSPG5 mRNA (PMID 23557933)
- [Coumestrol co-treated with Resveratrol] results in decreased expression of CSRNP2 mRNA (PMID 19167446)
- [Plant Extracts co-treated with Resveratrol] results in decreased expression of CSRP2 mRNA (PMID 23557933)
- [Coumestrol co-treated with Resveratrol] results in decreased expression of CSTA mRNA (PMID 19167446)
- [Plant Extracts co-treated with Resveratrol] results in increased expression of CSTF2 mRNA (PMID 23557933)
- [Plant Extracts co-treated with Resveratrol] results in decreased expression of CT47B1 mRNA (PMID 23557933)
- [Plant Extracts co-treated with Resveratrol] results in decreased expression of CT55 mRNA (PMID 23557933)
- [Plant Extracts co-treated with Resveratrol] results in decreased expression of CTAG1A mRNA (PMID 23557933)
- [Plant Extracts co-treated with Resveratrol] results in decreased expression of CTAGE7P mRNA (PMID 23557933)
- [Plant Extracts co-treated with Resveratrol] results in increased expression of CTBS mRNA (PMID 23557933)
- [Plant Extracts co-treated with Resveratrol] results in increased expression of CTCF mRNA (PMID 23557933)
- [Coumestrol co-treated with Resveratrol] results in increased expression of CTDSPL2 mRNA (PMID 19167446)
- [Plant Extracts co-treated with Resveratrol] results in increased expression of CTNNA1 mRNA (PMID 23557933)
- [Coumestrol co-treated with Resveratrol] results in increased expression of CTNNAL1 mRNA (PMID 19167446)
